Reactions and enzymes of one metabolic pathway
- feruloyl esterase (EC 3.1.1.73): feruloyl-polysaccharide + H2O = ferulate + polysaccharide
   note: natural substrates, generic, polymer
   ids: KEGG R07292; MetaCyc 3.1.1.73-RXN; BRENDA BR22646
- endo-1,4-beta-xylanase (EC 3.2.1.8) [Arabidopsis thaliana XYN1, XYN2, XYN3, XYN4, At4g33820, XYN5; Bacillus subtilis subsp. subtilis str. 168 xynA];  (EC 3.2.1.M32);  (EC 3.2.1.M34);  (EC 3.2.1.M35): (1rarr4)-beta-D-xylan + H2O = (1->4)-beta-D-xylan oligosaccharide
   note: natural substrates, generic, polymer
   ids: MetaCyc 3.2.1.8-RXN
-  (EC 3.2.1): xyloglucan + H2O = xyloglucan cellotetraose
   note: The enzyme from |FRAME: TAX-1515| (XghA) is specific for xyloglucan and does not hydrolyse other cell-wall components. It cleaves glycosidic bonds in xyloglucan and produces mostly cellotetraose units of xyloglucan that included hepta- to nonaglycosides of the composition XXXG, XLXG (or XXLG) and XLLG |CITS: [16207921]|.; natural substrates, polymer
   ids: MetaCyc RXN-12294
Gene names in square brackets are Swiss-Prot proteins with that EC number.

Pathway: cellulose and hemicellulose degradation (cellulolosome) (MetaCyc pathway; reactions matched in BKMS-react)